Caption: Canonical pathway representation of methicillin-resistant Staphylococcus aureus (MRSA) small molecule metabolism colored by essentiality and synthetic lethality of reactions. Key: black = essential reaction; other colors = synthetic lethal reaction pairs; node size = similarity to top MDDR hit (bigger is more drug-like); diamond shape = MDDR drug target; faded border = human reaction.
Paper: A Mapping of Drug Space from the Viewpoint of Small Molecule Metabolism. James Corey Adams, et al. PLoS Comput Biol. 2009 Aug;5(8):e1000474. PMC2727484, F6
Pathway figure: A Mapping of Drug Space from the Viewpoint of Small Molecule Metabolism
